Kinase or kinase group: WNK1 (WNK lysine deficient protein kinase 1)
Species: Homo sapiens
Database: Phospho.ELM

Substrates and sites (2):
- OXSR1 (oxidative stress responsive kinase 1): T185 GDITRNKVRKTFVGTPCWMAP; S325 AKKVRRVPGSSGRLHKTEDGG; PMID 16083423
- STK39 (serine/threonine kinase 39): T233 GDVTRNKVRKTFVGTPCWMAP; S373 AKKVRRVPGSSGHLHKTEDGD; PMID 16083423
